Ornithine carbamoyltransferase (gene ARGF, UniProt Q01327, HMDBP12468); also called OTCase

Organism: Neisseria polysaccharea
EC: 2.1.3.3
Specific function: Reversibly catalyzes the transfer of the carbamoyl group from carbamoyl phosphate (CP) to the N(epsilon) atom of ornithine (ORN) to produce L-citrulline.
Domains: OTCace (PF00185), OTCace_N (PF02729)

Pathways:
L-arginine biosynthesis

Associated metabolites:
Carbamoyl

Gene Ontology:
Biological process: arginine biosynthetic process
Cellular component: cytoplasm
Molecular function: amino acid binding; ornithine carbamoyltransferase activity

References:
PMID 1406254, PMID 10368955